Pathway: pyridoxine 5'-phosphate biosynthesis
Organism: Yersinia pestis

Class: Cofactor biosynthesis

Sub-pathway: pyridoxine 5'-phosphate from D-erythrose 4-phosphate
Step 1 of 5: D-erythrose-4-phosphate dehydrogenase, gene epd (YPO0922), UniProt Q7CGS4, EC 1.2.1.72
  D-erythrose 4-phosphate + NAD(+) + H2O = 4-phospho-D-erythronate + NADH + 2 H(+) [RHEA:12056]
  Location: Cytoplasm
  Evidence for the pathway: by sequence model
Step 2 of 5: Erythronate-4-phosphate dehydrogenase, gene pdxB (YPO2763), UniProt Q8D0U3, EC 1.1.1.290
  4-phospho-D-erythronate + NAD(+) = (R)-3-hydroxy-2-oxo-4-phosphooxybutanoate + NADH + H(+) [RHEA:18829]
  Location: Cytoplasm
  Function: Catalyzes the oxidation of erythronate-4-phosphate to 3-hydroxy-2-oxo-4-phosphonooxybutanoate.
  Evidence for the pathway: by sequence model
Step 3 of 5: Phosphoserine aminotransferase, gene serC (YPO1389), UniProt Q8ZGB4, EC 2.6.1.52
  O-phospho-L-serine + 2-oxoglutarate = 3-phosphooxypyruvate + L-glutamate [RHEA:14329]
  4-(phosphooxy)-L-threonine + 2-oxoglutarate = (R)-3-hydroxy-2-oxo-4-phosphooxybutanoate + L-glutamate [RHEA:16573]
  Cofactors: pyridoxal 5'-phosphate
  Location: Cytoplasm
  Evidence for the pathway: by sequence model
Step 4 of 5: 4-hydroxythreonine-4-phosphate dehydrogenase, gene pdxA (YPO0493), UniProt P58719, EC 1.1.1.262
  4-(phosphooxy)-L-threonine + NAD(+) = 3-amino-2-oxopropyl phosphate + CO2 + NADH [RHEA:32275]
  Cofactors: Zn(2+), Mg(2+), Co(2+)
  Location: Cytoplasm
  Evidence for the pathway: by sequence model
Step 5 of 5: Pyridoxine 5'-phosphate synthase, gene pdxJ (YPO2930), UniProt Q8ZCP4, EC 2.6.99.2
  3-amino-2-oxopropyl phosphate + 1-deoxy-D-xylulose 5-phosphate = pyridoxine 5'-phosphate + phosphate + 2 H2O + H(+) [RHEA:15265]
  Location: Cytoplasm
  Function: Catalyzes the complicated ring closure reaction between the two acyclic compounds 1-deoxy-D-xylulose-5-phosphate (DXP) and 3-amino-2-oxopropyl phosphate (1-amino-acetone-3-phosphate or AAP) to form pyridoxine 5'-phosphate (PNP) and inorganic phosphate.
  Evidence for the pathway: by sequence model
